Organism: Saccharomyces cerevisiae S288C
Location: Cytoplasm. Nucleus
General function: Involved in 6-phosphogluconolactonase activity
Specific function: May be involved in regulation of tRNA subcellular distribution

Reactions
water + 6-Phosphonoglucono-D-lactone => 6-Phosphogluconic acid + hydron

Metabolites
6-Phosphonoglucono-D-lactone; 6-Phosphogluconic acid; hydron; water

Gene Ontology
Function: catalytic activity; hydrolase activity; hydrolase activity, acting on ester bonds; carboxylesterase activity; 6-phosphogluconolactonase activity
Process: metabolic process; primary metabolic process; carbohydrate metabolic process; small molecule metabolic process; alcohol metabolic process; monosaccharide metabolic process; hexose metabolic process; glucose metabolic process; glucose catabolic process; pentose-phosphate shunt

References
PMID 8725220, PMID 9169873, PMID 11875433, PMID 14562095, PMID 14562106, PMID 15454531, PMID 15665377, PMID 17330950, PMID 17287358, PMID 17563356, PMID 18407956

Protein: 6-phosphogluconolactonase-like protein 1 (SOL1, YNR034W, UniProt P50278)